Text mining of the figure suggests these Homo sapiens genes: FADD, TRADD, PROC, CASP8, TAB2, MLKL

Caption: Left, prevalent model based on spatial hierarchy. TRAIL initially stimulates assembly of a membrane‐localized apoptosis‐inducing signaling complex comprising TRAIL death receptors, FADD, and procaspase‐8 filaments. After release into the cytoplasm, the latter two secondarily form an NF‐κB‐activating complex together with RIP and TRAF2. Notably, models of TNFR1 signaling invoke the opposite order of events. Right, revised model with pathway bifurcation at the receptor level. Proteins required for apoptosis induction and NF‐κB activation are concomitantly recruited to the membrane‐localized TRAIL death receptor signaling complex prior to eventual release in the cytoplasm. Although FADD is an essential part of the revised model, it is no obligate component of the cytosolic complex—while FADD‐deficient cells lack cell death induction or NF‐κB activation after TRAIL stimulation, they are still able to activate NF‐κB and necroptosis in response to TNF. The asterisk indicates fully matured heterotetrameric caspase‐8.
Paper: TRAIL‐ and TNF‐induced signaling complexes—so similar yet so different. Harald Wajant. EMBO J. 2017 May 2;36(9):1117-1119. PMC5412772, Figure 1
Pathway figure: TRAIL‐ and TNF‐induced signaling complexes—so similar yet so different
